Cxadr (MGI:MGI:1201679)
GO-CAM causal activity model. Organism: Mus musculus.

Annotated activities:
- Cxadr acts causally upstream of or within heart development (results in development of common atrial chamber left part cardiac muscle) [mutant phenotype: PMID 15864812]
- Cxadr acts causally upstream of or within heart development (results in development of bulbus cordis rostral half cardiac muscle) [mutant phenotype: PMID 15864812]
- Cxadr acts causally upstream of or within heart development (results in development of left auricular region cardiac muscle) [mutant phenotype: PMID 15864812]
- Cxadr acts causally upstream of or within heart development (results in development of bulbus cordis caudal half cardiac muscle) [mutant phenotype: PMID 15864812]
- Cxadr acts causally upstream of or within heart development (results in development of right auricular region cardiac muscle) [mutant phenotype: PMID 15864812]
- Cxadr acts causally upstream of or within heart development (results in development of endocardial cushion) [mutant phenotype: PMID 16079292]
- Cxadr acts causally upstream of or within cell-cell junction organization [mutant phenotype: PMID 16543498]
- Cxadr acts causally upstream of or within heart development (results in development of atrioventricular canal) [mutant phenotype: PMID 16079292]
- Cxadr acts causally upstream of or within heart development (results in development of common atrial chamber right part cardiac muscle) [mutant phenotype: PMID 15864812]
- Cxadr acts causally upstream of or within mitochondrion organization (occurs in heart; occurs in cardiac muscle cell) [mutant phenotype: PMID 16079292]
- Cxadr acts causally upstream of or within cardiac muscle cell development (occurs in cardiac muscle cell; occurs in heart) [mutant phenotype: PMID 16079292]
- Cxadr acts causally upstream of or within heart development (results in development of heart) [mutant phenotype: PMID 16543498]
- Cxadr acts causally upstream of or within heart development (results in development of primitive ventricle cardiac muscle) [mutant phenotype: PMID 15864812]
- Cxadr acts causally upstream of or within negative regulation of cardiac muscle cell proliferation [mutant phenotype: PMID 16543498]
- Cxadr acts causally upstream of or within heart development (results in development of heart left ventricle) [mutant phenotype: PMID 16079292]
- Cxadr acts causally upstream of or within heart development (results in development of heart right ventricle) [mutant phenotype: PMID 16079292]
- Cxadr has protein binding; input Lnx2; occurs in sperm [physical interaction: PMID 16410001]
- Cxadr has protein binding; input Lnx2 [physical interaction: PMID 15979067]
- Cxadr has protein binding; input Lnx1; occurs in sperm [physical interaction: PMID 16410001]
- Cxadr has protein binding; input Jam3; occurs in sperm [physical interaction: PMID 16410001]
Other statements:
- Cxadr (located in acrosomal vesicle (part of sperm)) [direct assay: PMID 16410001]
- Cxadr (located in cell-cell junction) [direct assay: PMID 16678988]